Organism: Leptospira borgpetersenii serovar Hardjo-bovis (strain JB197)

Sub-pathway: (R)-lactate from methylglyoxal
Step 2 of 2: Hydroxyacylglutathione hydrolase, gene gloB (LBJ_1894), UniProt Q04RQ6, EC 3.1.2.6
  an S-(2-hydroxyacyl)glutathione + H2O = a 2-hydroxy carboxylate + glutathione + H(+) [RHEA:21864]
  Cofactors: Zn(2+)
  Function: Thiolesterase that catalyzes the hydrolysis of S-D-lactoyl-glutathione to form glutathione and D-lactic acid.
  Evidence for the pathway: by sequence model

Pathway: methylglyoxal degradation (secondary metabolite metabolism) in Leptospira borgpetersenii serovar Hardjo-bovis (strain JB197).
